AVPR1A protein (gene AVPR1A, UniProt A2VDS9, BMDBP01915)

Organism: Bos taurus
Type: enzyme
General function: Involved in vasopressin receptor activity
Specific function: Receptor for arginine vasopressin. The activity of this receptor is mediated by G proteins which activate a phosphatidyl-inositol-calcium second messenger system.

Associated metabolites
Vasopressin